References for The K+-permeable Helical Foldamer (K+-HF) Family (TC 1.D.271)

Tian, J., L. Zhang, Z. Lin, S. Mao, and Z. Dong. (2025). Helical foldamers replicating membrane-spanning gramicidin a with pH responsiveness and ultrafast potassium permeability. Chem Sci. [Epub: Ahead of Print]